Regulon: GltC regulon
Organism: Staphylococcus saprophyticus subsp. saprophyticus ATCC 15305
Source: RegPrecise 3
Regulator type: Transcription factor
Regulation mode: activator
Size: 3 genes in 2 operons
Method: comparative genomics reconstruction; positions are relative to the first gene's start codon
Biological process: Glutamate metabolism
Effector: 2-oxoglutarate; Glutamate
Regulator family: LysR
Regulator locus tag: SSP2285
Regulog: GltC - Staphylococcaceae

Regulated operons:
Operon gltC
  Sites: ATATATATAATAGAT at -61 (score 4.9); TTCTAATTATTAGAA at -39 (score 5.4)
  gltC (SSP2285): transcription activator of glutamate synthase operon
Operon gltB-gltD
  Sites: TTCTAATAATTAGAA at -113 (score 5.4); ATCTATTATATATAT at -91 (score 4.9)
  gltB (SSP2284): glutamate synthase large subunit
  gltD (SSP2283): glutamate synthase small subunit
